Organism: Pseudomonas putida (strain ATCC 47054 / DSM 6125 / CFBP 8728 / NCIMB 11950 / KT2440)

Sub-pathway: dUMP from dCTP (dUTP route)
Step 1 of 2: dCTP deaminase, gene dcd (PP_1100), UniProt Q88NV4, EC 3.5.4.13
  dCTP + H2O + H(+) = dUTP + NH4(+) [RHEA:22680]
  Function: Catalyzes the deamination of dCTP to dUTP.
  Evidence for the pathway: by sequence model
Step 2 of 2: Deoxyuridine 5'-triphosphate nucleotidohydrolase, gene dut (PP_5286), UniProt Q88C95, EC 3.6.1.23
  dUTP + H2O = dUMP + diphosphate + H(+) [RHEA:10248]
  Cofactors: Mg(2+)
  Evidence for the pathway: by sequence model

Pathway: dUMP biosynthesis (pyrimidine metabolism) in Pseudomonas putida (strain ATCC 47054 / DSM 6125 / CFBP 8728 / NCIMB 11950 / KT2440).
